Relations of Homo sapiens NPVF in Comparative Toxicogenomics Database, through Pathway Commons

NPVF is affected by benzo[a]pyrene [PMID 22316170]; endosulfan [PMID 28108160]; sodium arsenite [PMID 29301061].